Pathway figure: Mechanistic model to the action of H2O2 and TSA in oxidative-damaged HCT116 p53+/+ colorectal cancer cells
Paper: Trichostatin A causes p53 to switch oxidative-damaged colorectal cancer cells from cell cycle arrest into apoptosis. C Habold, et al. J Cell Mol Med. 2008 Apr;12(2):607-621. PMC3822547, F6
Text mining of the figure suggests these Homo sapiens genes: HDAC4, HDAC6, HDAC1, HDAC3, PRDX2, HDAC9, HDAC2, HDAC8, HDAC5, HDAC7, HDAC10, SIRT1, SIRT2, SIRT3, SIRT4, SIRT5, SIRT6, SIRT7, HDAC11, TP53, TP63, TP73, SP1, PSG1, DAND5

Caption: Mechanistic model to the action of H2O2 and TSA in oxidative-damaged HCT116 p53+/+ colorectal cancer cells. (A) H2O2 exposure causes a p53-induced transcriptional activation of p21WAF1 expression in association with acH4 by directly interacting especially with the p53 responsible element.(B) The combination of this DNA-damage pathway with TSA pre-treatment resulted in time-dependent effects on cell cycle arrest and apoptosis characterized as early and late responses.Firstly, TSA pre-treatment enables p53 to bind not only on the p53 RE but similarly on the Sp1 site of the p21WAF1 promoter by simultaneous displacement of HDAC1 and strengthened binding of acetylated H4, especially at the Sp1 site.Secondly, binding of p53 and therefore of acetylated H4 on the Sp1 site is significantly decreased in the late response as a consequence of TSA pre-treatment. This allows the cells to enter the cell cycle again and simultaneously to switch cells into apoptosis.
